Prolactin induces up-regulation of its cognate receptor in breast cancer cells via transcriptional activation of its generic promoter by cross-talk between ERA and STAT5
Prolactin induces up-regulation of its cognate receptor in breast cancer cells via transcriptional activation of its generic promoter by cross-talk between ERα and STAT5. Raghuveer Kavarthapu, et al. Oncotarget. 2014 Oct;5(19):9079-9091. PMC4253420, Figure 7

PRL produced locally in the normal and tumoral breast activates the JAK2/STAT5 pathway via the long form of the PRLR. The pSTAT5 bound to a GAS element located in the non-coding exon 1 of the PRLR associates with pERα recruited to Sp1 and C/EBPβ bound to their sites at the hPRLR promoter causing increase hPRLR transcription, mRNA and protein. PRL/PRLR, independent of estrogen, induces ERα phosphorylation (via the JAK2/PI3K-MEK-ERK pathway), nuclear translocation, and complex formation by its recruitment to Sp1/C/EBPβ bound to their DNA sites at the promoter and transcriptional activation. PRL/PRLR activates JAK2 which phosphorylates HER2 and activates several pathways which in turn may cause phosphorylation of ERα. The series of molecular events induced by endogenous PRL via PRLR causing up-regulation of its cognate receptor could participate in breast cancer progression and explain resistance to endocrine therapy.

Automatic matches of the figure's words to Homo sapiens gene names (unchecked): PRL, JAK2, PRLR, SP1
